coordinator of PRMT5 and differentiation stimulator
KEGG ortholog K28101
Symbol: COPRS

## Functional classification
KEGG Orthology (KO) > Brite Hierarchies > Protein families: genetic information processing > Chromosome and associated proteins
Chromosome and associated proteins > Eukaryotic type > Histone modification proteins > Other histone modification proteins

## Genes in model organisms
Homo sapiens (human): COPRS
Mus musculus (house mouse): Coprs
Rattus norvegicus (rat): Coprs

## Cross-references
GO: 0042393

## References
Lacroix M et al. The histone-binding protein COPR5 is required for nuclear functions of the protein arginine methyltransferase PRMT5. EMBO Rep 9:452-8 (2008) doi:10.1038/embor.2008.45
